IFIH1: pathway-derived functional interactions
Reactome functional interaction network. Organism: Homo sapiens.

IFIH1 acts on [catalysis, inhibition, same complex, shared input] TBK1.
IFIH1 acts on [catalysis, same complex, shared input] CHUK, IKBKB, IKBKG.
IFIH1 is acted on by [catalysis, same complex, shared input] ITCH.
IFIH1 is acted on by [catalysis] OTUD5, RNF125, RNF216, UBE2D3.
IFIH1 is acted on by [expression control] NFKB1.
IFIH1 is functionally linked, without direction, to [same complex, same reaction, shared input] NLRC5.
IFIH1 is functionally linked, without direction, to [same complex, shared input] ATG12, ATG5, CASP10, CASP8, FADD, IFI27, IKBKE, IRF3, IRF7, MAP3K1, MAVS, PCBP2, RIPK1, TANK, TRAF2, TRAF3, TRAF6.
IFIH1 is functionally linked, without direction, to [same complex] ISG15, TKFC, USP17L2.
IFIH1 is functionally linked, without direction, to [same reaction] NLRX1.
IFIH1 is functionally linked, without direction, to [shared input] RIGI, RNF135, SIKE1, TRIM25, TRIM4.